Organism: Homo sapiens
Source: miRTarBase
Content: experimentally tested microRNA to target interactions; genes are those of the organism named

Repressed targets with strong evidence (1):
- BCL2 (BCL2 apoptosis regulator): ELISA, Immunocytochemistry (ICC), Luciferase reporter assay, qRT-PCR; PMID 33073840

Weak evidence from HITS-CLIP, PMID 19536157 (8):
- STRBP (spermatid perinuclear RNA binding protein)
- SGIP1 (SH3GL interacting endocytic adaptor 1)
- RLN1 (relaxin 1)
- MAP3K9 (mitogen-activated protein kinase kinase kinase 9)
- PSME4 (proteasome activator subunit 4)
- GRHL1 (grainyhead like transcription factor 1)
- FLVCR1 (FLVCR choline and heme transporter 1)
- MEOX2 (mesenchyme homeobox 2)

Weak evidence from HITS-CLIP, PMID 23313552 (4):
CSNK2A1, UBL3, POLR3F, CEP135

Weak evidence from HITS-CLIP, PMID 23824327 (7):
- LRCH3 (leucine rich repeats and calponin homology domain containing 3)
- NFATC2 (nuclear factor of activated T cells 2)
- PEAK3 (PEAK family member 3)
- PIAS1 (protein inhibitor of activated STAT 1)
- RBBP4 (RB binding protein 4, chromatin remodeling factor)
- STAT1 (signal transducer and activator of transcription 1)
- TNFSF15 (TNF superfamily member 15)

Weak evidence from HITS-CLIP, PMID 27418678 (2):
- FAM107B (family with sequence similarity 107 member B)
- TSPAN31 (tetraspanin 31)

Weak evidence from PAR-CLIP, HITS-CLIP, PMID 21572407 (1):
ZHX3

Weak evidence from PAR-CLIP, PMID 20371350 (9):
ATP6V0A2 RACGAP1 HMGB1 ZNF35 KIAA0232 ERBIN NUP188 AMACR PRAMEF1

Weak evidence from PAR-CLIP, PMID 21572407 (11):
CRLF3, FAM53C, GATA6, HHLA1, HSPA4L, KLHDC10, PDPK1, PLEKHA1, SYNM, ZC3H12C, ZNF608

Weak evidence from PAR-CLIP, PMID 22012620 (6):
ARF6, ATXN7L1, ELL2, MAPK14, SHCBP1, TMED7

Weak evidence from PAR-CLIP, PMID 22100165 (12):
- N4BP2 (NEDD4 binding protein 2)
- PEX3 (peroxisomal biogenesis factor 3)
- C21orf91 (chromosome 21 open reading frame 91)
- IST1 (IST1 factor associated with ESCRT-III)
- TMEM164 (transmembrane protein 164)
- ALG13 (ALG13 UDP-N-acetylglucosaminyltransferase subunit)
- MOB1B (MOB kinase activator 1B)
- SERPINA4 (serpin family A member 4)
- OSMR (oncostatin M receptor)
- TNKS (tankyrase)
- DEK (DEK proto-oncogene)
- SELENOF (selenoprotein F)

Weak evidence from PAR-CLIP, PMID 22291592 (1):
- ZC3H6 (zinc finger CCCH-type containing 6)

Weak evidence from PAR-CLIP, PMID 23446348 (5):
- C11orf58 (chromosome 11 open reading frame 58)
- CREB1 (cAMP responsive element binding protein 1)
- DONSON (DNA replication fork stabilization factor DONSON)
- GPATCH8 (G-patch domain containing 8)
- NPTN (neuroplastin)

Weak evidence from PAR-CLIP, PMID 23592263 (11):
- ARPP19 (cAMP regulated phosphoprotein 19)
- BICD2 (BICD cargo adaptor 2)
- CHML (CHM like Rab escort protein)
- DCAF7 (DDB1 and CUL4 associated factor 7)
- FEM1C (fem-1 homolog C)
- GRAP2 (GRB2 related adaptor protein 2)
- HECTD1 (HECT domain E3 ubiquitin protein ligase 1)
- IL20RB (interleukin 20 receptor subunit beta)
- IPMK (inositol polyphosphate multikinase)
- RWDD2A (RWD domain containing 2A)
- TYRP1 (tyrosinase related protein 1)

Weak evidence from PAR-CLIP, PMID 24398324 (2):
- LAMTOR1 (late endosomal/lysosomal adaptor, MAPK and MTOR activator 1)
- PLEKHF2 (pleckstrin homology and FYVE domain containing 2)

Weak evidence from PAR-CLIP, PMID 26701625 (5):
CELF1 DDR2 HDGF HOXA7 PRR14L

Weak evidence from PAR-CLIP, PMID 27292025 (1):
PHB2

microRNA: hsa-miR-1183
